Organism: Bos taurus
Source: miRTarBase
Content: experimentally tested microRNA to target interactions; genes are those of the organism named

Repressed targets with strong evidence (1):
- EPAS1 (endothelial PAS domain protein 1): Luciferase reporter assay, Western blotting, qRT-PCR (site CACGGGCACTGATCTTTGGGAGA); PMID 36325096

microRNA: bta-miR-150
